Olfr1370 (MGI:MGI:3031204)
GO-CAM causal activity model. Organism: Mus musculus.

Annotated activities:
- Or2p2 acts causally upstream of or within sensory perception of smell [sequence alignment: PMID 14611657]
- Or2p2 acts causally upstream of or within G protein-coupled receptor signaling pathway [sequence alignment: PMID 14611657]
- Or2p2 has olfactory receptor activity [sequence alignment: PMID 14611657]
Other statements:
- Or2p2 (located in membrane) [sequence alignment: PMID 14611657]